Curated chemical-gene interactions, Comparative Toxicogenomics Database
Organism: Meriones unguiculatus

Interactions in context:
- the compound promotes the reaction [Benzo(a)pyrene results in increased expression of IL1B protein] (PMID 21447443)
- Quercetin inhibits the reaction [the compound promotes the reaction [Benzo(a)pyrene results in increased expression of IL1B protein]] (PMID 21447443)
- the compound promotes the reaction [Benzo(a)pyrene results in increased expression of TNF protein] (PMID 21447443)
- Quercetin inhibits the reaction [the compound promotes the reaction [Benzo(a)pyrene results in increased expression of TNF protein]] (PMID 21447443)

Compound: beta Carotene (MeSH D019207)
